MNXR160603: Poly 3 hydroxyalkanoate depolymerase Phenyl C90

Reaction: C90 Medium chain length phenyl Polyhydroxyalkanoate (MNXM1092057) + H2O (WATER) = Pre existent Polyhydroxyalkanoate granule (MNXM1092425) + 3 Hydroxy 9 phenylnonanoic acid (MNXM1092459)
Not balanced or not checked.
Compounds:
- C90 Medium chain length phenyl Polyhydroxyalkanoate (MNXM1092057; biggM:C90pPHA)
- H2O (WATER; mnx:WATER), H2O, charge 0, SMILES [H]O[H]
- Pre existent Polyhydroxyalkanoate granule (MNXM1092425; biggM:PHAg)
- 3 Hydroxy 9 phenylnonanoic acid (MNXM1092459; biggM:R_3hpnona)

The same reaction in each source database:
- BiGG PHADPCP90 (Poly 3 hydroxyalkanoate depolymerase Phenyl C90): H+ + Pre existent Polyhydroxyalkanoate granule + 3 Hydroxy 9 phenylnonanoic acid = H2O H2O + C90 Medium chain length phenyl Polyhydroxyalkanoate
